MNXR157522: Glycocholic acid 3-sulfate transport via bicarbonate countertransport

Reaction: Glycocholic acid 3-sulfate [side 1] + hydrogencarbonate [side 2] = Glycocholic acid 3-sulfate [side 2] + hydrogencarbonate [side 1]
Mass and charge balanced. Transport between compartments.
Compounds:
- Glycocholic acid 3-sulfate (MNXM1092996; biggM:gca3s)
- hydrogencarbonate (MNXM1094693; chebi:17544), CHO3, charge -1, SMILES [H]OC(=O)[O-]

The same reaction in each source database:
- BiGG GCA3St (Glycocholic acid 3-sulfate transport via bicarbonate countertransport): Bicarbonate [extracellular] + Glycocholic acid 3-sulfate [cytosol] = Bicarbonate [cytosol] + Glycocholic acid 3-sulfate [extracellular]
